Compound: 9,10-Epoxy-13-hydroxy-11-octadecenoate
KEGG compound C14834
Also called: (11E)-9,10-Epoxyoctadecenoic acid

[Properties]
- Formula: C18H32O4
- Exact mass: 312.2301
- Mol weight: 312.44

[Pathways]
- Linoleic acid metabolism (map00591)

[Classification]
- Lipids > FA  Fatty acyls > FA02 Octadecanoids > FA0200 Other Octadecanoids

[Cross-references]
- PubChem: 17395832
- LIPIDMAPS: LMFA02000278
- NIKKAJI: J2.789.522K
